Organism: Homo sapiens
Source: CollecTRI2
Regulator class: transcription cofactor
Content: signed links from curated resources and from text mining of abstracts (ExTRI2); counts in brackets are statements of an increase or a decrease

Activated targets (85):
- CLU (clusterin): ExTRI2 (3 up, 1 down); PMID 22532874, 16436671, 16954163, 18079682
- TCF4 (transcription factor 4): ExTRI2, TRRUST; PMID 16407833, 22649212
- CD8A (CD8 subunit alpha): ExTRI2; PMID 36314599
- SLC9A3 (solute carrier family 9 member A3): ExTRI2; PMID 11285365
- TMEM115 (transmembrane protein 115): ExTRI2, GOA (2 up, 0 down); PMID 17973242
- CCNB1 (cyclin B1): ExTRI2; PMID 21304051
- HSD3B1 (hydroxy-delta-5-steroid dehydrogenase, 3 beta- and steroid delta-isomerase 1): ExTRI2; PMID 35536859
- TP53 (tumor protein p53): ExTRI2, TRRUST (11 up, 1 down); PMID 22071692, 16969113, 16678111, 14517280, 35740352, 16713574, 32725274, 20637892 and 4 more
- FBXO11 (F-box protein 11): ExTRI2; PMID 31159774
- SKP2 (S-phase kinase associated protein 2): ExTRI2; PMID 21358672
- ALDOB (aldolase, fructose-bisphosphate B): ExTRI2; PMID 32733884
- EGFR (epidermal growth factor receptor): ExTRI2 (4 up, 4 down); PMID 22649785, 21949687, 15448018, 32291411, 15956968, 36831657, 14569078
- ZHX2 (zinc fingers and homeoboxes 2): ExTRI2; PMID 32382017, 33777203, 30026228, 38201462
- SULF2 (sulfatase 2): ExTRI2 (2 up, 0 down); PMID 21739484
- CARM1 (coactivator associated arginine methyltransferase 1): ExTRI2; PMID 37703322
- DAB2 (DAB adaptor protein 2): ExTRI2, TRRUST, SIGNOR (4 up, 0 down); PMID 15824735
- KLF6 (KLF transcription factor 6): ExTRI2; PMID 30858363
- DKK4 (dickkopf Wnt signaling pathway inhibitor 4): ExTRI2; PMID 24573574
- ZNF350 (zinc finger protein 350): ExTRI2; PMID 25749518
- DNAJC12 (DnaJ heat shock protein family (Hsp40) member C12): ExTRI2; PMID 21725364
- GSTA2 (glutathione S-transferase alpha 2): ExTRI2; PMID 34976818
- MKI67 (marker of proliferation Ki-67): ExTRI2; PMID 21304051
- IL5 (interleukin 5): ExTRI2; PMID 30463876
- ANGPT1 (angiopoietin 1): ExTRI2; PMID 23797537
- SPARC (secreted protein acidic and cysteine rich): ExTRI2, TRRUST, SIGNOR (4 up, 0 down); PMID 15824735
- G6PC1 (glucose-6-phosphatase catalytic subunit 1): ExTRI2; PMID 17203215, 23015148
- PTK2 (protein tyrosine kinase 2): ExTRI2; PMID 21642472
- SLC2A2 (solute carrier family 2 member 2): ExTRI2 (2 up, 1 down); PMID 21242957, 23015148
- CXCL12 (C-X-C motif chemokine ligand 12): ExTRI2 (2 up, 0 down); PMID 18189328, 23797537
- THBS1 (thrombospondin 1): ExTRI2; PMID 31980715, 37137937
- TFAM (transcription factor A, mitochondrial): ExTRI2 (2 up, 0 down); PMID 15604095, 26119730
- PDK3 (pyruvate dehydrogenase kinase 3): ExTRI2 (2 up, 0 down); PMID 30581339
- GPX4 (glutathione peroxidase 4): ExTRI2; PMID 36718277
- MAP1LC3C (microtubule associated protein 1 light chain 3 gamma): ExTRI2; PMID 22516261
- NEUROG3 (neurogenin 3): ExTRI2; PMID 22426121, 25186293
- DICER1 (dicer 1, ribonuclease III): ExTRI2 (2 up, 0 down); PMID 26943772
- EAF2 (ELL associated factor 2): ExTRI2; PMID 24421387
- GSTA1 (glutathione S-transferase alpha 1): ExTRI2; PMID 34976818
- BHLHE40 (basic helix-loop-helix family member e40): ExTRI2; PMID 11278694
- L1CAM (L1 cell adhesion molecule): ExTRI2; PMID 25149066
- MIR204 (microRNA 204): ExTRI2; PMID 22516261, 23141280
- OCLN (occludin): ExTRI2; PMID 19073886
- CARD9 (caspase recruitment domain family member 9): ExTRI2; PMID 17936701
- IKBKB (inhibitor of nuclear factor kappa B kinase subunit beta): ExTRI2; PMID 33069779
- SMARCA2 (SWI/SNF related BAF chromatin remodeling complex subunit ATPase 2): ExTRI2; PMID 37443112, 38180485
- HNF1A (HNF1 homeobox A): ExTRI2; PMID 11154273
- MAP1LC3B (microtubule associated protein 1 light chain 3 beta): ExTRI2; PMID 22516261
- IFNA2 (interferon alpha 2): ExTRI2; PMID 23739923
- CDKN1B (cyclin dependent kinase inhibitor 1B): TRRUST; PMID 10778984
- ARNT (aryl hydrocarbon receptor nuclear translocator): ExTRI2; PMID 18372249
- EMCN (endomucin): ExTRI2; PMID 35624190
- JADE1 (jade family PHD finger 1): ExTRI2 (10 up, 0 down); PMID 23824745, 12169691, 30528740, 38171233, 18806787, 37175531
- FGD5 (FYVE, RhoGEF and PH domain containing 5): ExTRI2; PMID 33854630
- APCDD1L (APC down-regulated 1 like): ExTRI2 (3 up, 0 down); PMID 35414787
- SLC4A2 (solute carrier family 4 member 2): ExTRI2; PMID 11285365
- TSC1 (TSC complex subunit 1): ExTRI2 (2 up, 0 down); PMID 27845047
- PBRM1 (polybromo 1): ExTRI2; PMID 26166446, 29465421
- PTGS2 (prostaglandin-endoperoxide synthase 2): ExTRI2; PMID 23731702
- SMN1 (survival of motor neuron 1, telomeric): ExTRI2; PMID 22585604
- ADM (adrenomedullin): ExTRI2; PMID 35532553
- CASP3 (caspase 3): ExTRI2; PMID 23970125
- HDAC1 (histone deacetylase 1): ExTRI2; PMID 27506904
- NAT8 (N-acetyltransferase 8 (putative)): ExTRI2; PMID 34976818
- CDH1 (cadherin 1): ExTRI2, NTNU Curated (10 up, 7 down); PMID 17060462, 16585181, 17245122, 16510593, 19073886, 20068166, 21304051, 33261909 and 1 more
- PTPRJ (protein tyrosine phosphatase receptor type J): ExTRI2 (3 up, 0 down); PMID 23007793, 21725364
- PCK1 (phosphoenolpyruvate carboxykinase 1): ExTRI2; PMID 23015148
- SOD2 (superoxide dismutase 2): ExTRI2; PMID 23611775
- CDKN1C (cyclin dependent kinase inhibitor 1C): ExTRI2, TRRUST, SIGNOR (4 up, 0 down); PMID 15824735
- BAP1 (BRCA1 associated deubiquitinase 1): ExTRI2; PMID 26166446, 29465421
- PECAM1 (platelet and endothelial cell adhesion molecule 1): ExTRI2; PMID 21304051
- SETD2 (SET domain containing 2, histone lysine methyltransferase): ExTRI2; PMID 26166446, 29465421
- COL6A1 (collagen type VI alpha 1 chain): ExTRI2; PMID 21725364
- EGF (epidermal growth factor): ExTRI2 (2 up, 1 down); PMID 36122306, 27453294, 26169313
- PBX1 (PBX homeobox 1): ExTRI2; PMID 35624190
- EGLN2 (egl-9 family hypoxia inducible factor 2): ExTRI2 (2 up, 0 down); PMID 20978146
- MUL1 (mitochondrial E3 ubiquitin protein ligase 1): ExTRI2; PMID 20802534, 30528740
- SEMA6A (semaphorin 6A): ExTRI2; PMID 36739418
- SLC17A4 (solute carrier family 17 member 4): ExTRI2; PMID 34976818
- PPARGC1A (PPARG coactivator 1 alpha): ExTRI2; PMID 26119730
- IGFBP3 (insulin like growth factor binding protein 3): ExTRI2; PMID 21725364
- IL13 (interleukin 13): ExTRI2; PMID 30463876
- ERG (ETS transcription factor ERG): ExTRI2; PMID 35624190
- FN1 (fibronectin 1): ExTRI2; PMID 21642472, 30009029, 15060148, 16537898
- CHCHD4 (coiled-coil-helix-coiled-coil-helix domain containing 4): ExTRI2; PMID 30338240, 34631576
- GDF15 (growth differentiation factor 15): ExTRI2; PMID 21725364

Repressed targets (160):
- ACLY: ExTRI2 (0 up, 2 down); PMID 32589900, 38058039
- AKT1: ExTRI2 (1 up, 7 down); PMID 29562667, 27563096, 27460078, 33261909, 23824745, 36813923, 34563045
- ALOX5 (arachidonate 5-lipoxygenase): ExTRI2; PMID 17616938
- ANGPT2: ExTRI2, TRRUST (0 up, 2 down); PMID 12434420
- ANGPTL4: ExTRI2 (1 up, 1 down); PMID 20454689
- AR: ExTRI2, TRRUST (5 up, 1 down); PMID 23961993, 24422631, 26973243
- ARG1: ExTRI2; PMID 29953680
- AURKA: ExTRI2 (0 up, 3 down); PMID 25313256, 20047310, 28114281
- AXL: ExTRI2; PMID 19888345, 22806541
- BAX: ExTRI2 (1 up, 3 down); PMID 32725274, 26420673, 33261909
- BBC3: ExTRI2 (1 up, 2 down); PMID 32725274, 22130069
- BCL2: ExTRI2 (2 up, 2 down); PMID 11514546, 33261909, 27608954, 30140042
- BCL2A1: ExTRI2; PMID 11175344
- BCL2L11: ExTRI2 (2 up, 1 down); PMID 19305426
- BIRC2: ExTRI2; PMID 14612498
- BIRC3: ExTRI2; PMID 14612498
- BNIP3: ExTRI2 (1 up, 2 down); PMID 27608954, 37102372, 31192266
- BNIP3L: ExTRI2; PMID 37102372
- CA12: ExTRI2, TRRUST; PMID 9770531, 12384800
- CA9: ExTRI2, TRRUST (5 up, 8 down); PMID 15754010, 19238077, 20359812, 35196526, 12384800, 24086736, 24386511, 25230982 and 12 more
- CASP9: ExTRI2; PMID 11514546
- CAV1: ExTRI2; PMID 25517751
- CBL: ExTRI2; PMID 21949687
- CCNA2: ExTRI2; PMID 20978146
- CCND1 (cyclin D1): ExTRI2, TRRUST (4 up, 6 down); PMID 19238077, 15026807, 12743597, 16187023, 12036906, 16954163, 15991006, 28977802 and 2 more
- CCNG2: ExTRI2; PMID 11175344
- CD274: ExTRI2 (3 up, 8 down); PMID 34789838, 26945902, 26707870, 36314599, 27623354
- CD70: ExTRI2; PMID 25691774
- CD99: ExTRI2; PMID 11175344
- CDC25A: ExTRI2; PMID 20978146
- CDCP1: ExTRI2 (0 up, 2 down); PMID 21233420
- CDH2: ExTRI2 (0 up, 3 down); PMID 20068166, 24998140
- CDK2: ExTRI2; PMID 20978146
- CDK4: ExTRI2 (0 up, 2 down); PMID 15991006, 21304051
- CDKN1A: ExTRI2 (2 up, 6 down); PMID 32725274, 22284679, 15899860, 26420673, 15991006
- CFLAR: ExTRI2; PMID 14612498
- COXFA4L2: ExTRI2 (0 up, 2 down); PMID 35929074, 27453328
- CTNNB1: ExTRI2 (2 up, 6 down); PMID 25313256, 24998140, 17218789, 18806787, 30528740, 24810017, 28666999, 24914205 and 3 more
- CXCL10: ExTRI2; PMID 21493813
- CXCR4: ExTRI2, TRRUST (2 up, 6 down); PMID 13679920, 18189328, 16906157, 17786294, 23223005
- CYBA: ExTRI2 (0 up, 3 down); PMID 17200123
- DCTN6: ExTRI2 (0 up, 2 down); PMID 26223520, 20679489
- DDIT4: ExTRI2 (4 up, 3 down); PMID 21798997, 30581339
- E2F1: ExTRI2 (0 up, 3 down); PMID 24112038, 23868058, 23744542
- EDN1: ExTRI2 (1 up, 2 down); PMID 11175344, 24136229, 33512384
- EFNB2: ExTRI2; PMID 37546957
- EGLN1: ExTRI2 (1 up, 1 down); PMID 15104534, 19427832
- EGLN3: ExTRI2; PMID 14506252
- ENPEP: ExTRI2; PMID 11175344
- EPAS1: ExTRI2 (6 up, 20 down); PMID 22299048, 24755468, 26647960, 24999110, 4708851, 35110537, 26943772, 17200123 and 14 more
- EPO: ExTRI2 (7 up, 20 down); PMID 21811636, 32454122, 32846048, 26398496, 12393546, 11987242, 17404621, 27220347 and 12 more
- ESR1: ExTRI2 (0 up, 3 down); PMID 27323688, 23159849, 25499220
- F2RL1: ExTRI2; PMID 17001320
- FGF2: ExTRI2 (0 up, 3 down); PMID 31583505, 21447692, 16305462
- FLT1: ExTRI2; PMID 11772947
- FOXP3: ExTRI2; PMID 26084024
- GLI1: ExTRI2 (0 up, 2 down); PMID 23395608
- GLIS1: ExTRI2; PMID 24383088
- HAMP: ExTRI2 (0 up, 2 down); PMID 22207682, 17557118, 21876117
- HBG1: ExTRI2; PMID 36224385
- HGF: ExTRI2; PMID 21739484
- HIF1A: ExTRI2, TRRUST (21 up, 77 down); PMID 11987242, 11727931, 19238077, 12682018, 10353251, 34983922, 22506063, 19893619 and 113 more
- HLA-C (major histocompatibility complex, class I, C): ExTRI2; PMID 29155844
- HMOX1 (heme oxygenase 1): ExTRI2; PMID 29953680
- HNRNPA2B1: ExTRI2; PMID 11517223, 21547579, 20978319
- HSPA5: ExTRI2; PMID 28533271
- IDO1: ExTRI2; PMID 29953680
- IFI27 (interferon alpha inducible protein 27): ExTRI2 (1 up, 2 down); PMID 15991006, 15899860
- IFNB1: ExTRI2; PMID 35995140
- IFNG: ExTRI2; PMID 26084024
- IGF1R: ExTRI2, TRRUST (0 up, 10 down); PMID 17486080, 19509240, 23874892, 27460078, 24863809
- IL10: ExTRI2; PMID 21493813
- IL1B: ExTRI2; PMID 37343564
- IRF9: ExTRI2 (1 up, 1 down); PMID 30355451
- ITGB1 (integrin subunit beta 1): ExTRI2; PMID 19419968
- ITGB5: ExTRI2; PMID 19419968
- JAK2 (Janus kinase 2): ExTRI2; PMID 21685897
- JUNB: ExTRI2 (0 up, 2 down); PMID 16869749, 16098468, 22020339
- KDM3A: ExTRI2; PMID 18984585
- KDM4B: ExTRI2; PMID 18984585
- KDM5C (lysine demethylase 5C): ExTRI2; PMID 21725364
- KDR: ExTRI2 (1 up, 1 down); PMID 23178531, 30999623
- KHK: ExTRI2 (1 up, 1 down); PMID 32733884
- KLF10: ExTRI2, TRRUST, SIGNOR (1 up, 3 down); PMID 18359287
- KLF4: ExTRI2 (1 up, 1 down); PMID 32084531, 22389506, 22284679
- LDHB (lactate dehydrogenase B): ExTRI2; PMID 31511046
- LRP1: ExTRI2; PMID 11175344, 12097293
- MAD2L1: ExTRI2; PMID 19620968
- MAP2K1: ExTRI2; PMID 22180573
- MDM2 (MDM2 proto-oncogene): ExTRI2; PMID 24469044
- MIR132: ExTRI2; PMID 32325871
- MIR210: ExTRI2 (1 up, 4 down); PMID 23902947, 28036268, 18316553, 23449350, 24623741
- MMP13: ExTRI2; PMID 28118605
- MMP2: ExTRI2 (2 up, 3 down); PMID 18189328, 23731702, 33261909, 20871634, 31564905
- MMP9 (matrix metallopeptidase 9): ExTRI2 (1 up, 2 down); PMID 18189328, 33261909, 31564905
- MXI1: ExTRI2; PMID 19018165
- MYBL2: ExTRI2 (2 up, 2 down); PMID 28394947, 27090638
- MYC: ExTRI2 (2 up, 5 down); PMID 22286234, 17482131, 36831657, 19061835, 24573574
- NDRG1: ExTRI2; PMID 32537867
- NDRG3: ExTRI2 (0 up, 2 down); PMID 29562667, 25936780, 25892225
- NEK1: ExTRI2 (0 up, 2 down); PMID 30635121
- NEK8: ExTRI2 (0 up, 7 down); PMID 25451921, 30333866
- NGB: ExTRI2; PMID 20522651
- NGF (nerve growth factor): ExTRI2; PMID 36522730
- NMU: ExTRI2, TRRUST (2 up, 2 down); PMID 21791076
- NOX4: ExTRI2; PMID 17200123
- NR4A1: ExTRI2 (0 up, 2 down); PMID 14729605
- PAX2 (paired box 2): ExTRI2 (0 up, 2 down); PMID 19401348
- PDGFB (platelet derived growth factor subunit B): ExTRI2, NTNU Curated (1 up, 7 down); PMID 11967988, 8855223, 19419968
- PLIN2: ExTRI2; PMID 15682440
- PLN: ExTRI2 (0 up, 2 down); PMID 29068413
- POMC: ExTRI2 (0 up, 4 down); PMID 27035677, 14729605
- PPFIA4 (PPFI scaffold protein A4): ExTRI2; PMID 20599943
- PPP5C: ExTRI2; PMID 29141220
- PROM1: ExTRI2; PMID 23338840
- PTGES: ExTRI2; PMID 23042097
- PTHLH (parathyroid hormone like hormone): ExTRI2 (1 up, 1 down); PMID 16081513, 19056930
- PTPN1 (protein tyrosine phosphatase non-receptor type 1): ExTRI2; PMID 21632985
- RABEP1: ExTRI2; PMID 24378640
- RBMS3: ExTRI2; PMID 11517223
- REN: ExTRI2; PMID 26398496
- RIPK1: ExTRI2; PMID 37400498
- RPTOR: ExTRI2 (0 up, 2 down); PMID 34290272
- RXRA: ExTRI2; PMID 31928714
- SALL4: ExTRI2 (0 up, 2 down); PMID 32513235
- SDHB: ExTRI2 (1 up, 2 down); PMID 16954163, 16103922, 34103526
- SERPINE1: ExTRI2 (1 up, 2 down); PMID 12097293, 16778202, 16436671, 24136229, 29662646, 16673284
- SIX2: ExTRI2; PMID 31142573
- SLC1A1: ExTRI2; PMID 25326682
- SLC1A3: ExTRI2; PMID 25326682
- SLC2A1: ExTRI2 (3 up, 7 down); PMID 35196526, 11840338, 4708851, 31339433, 11090961, 8855223, 16841375, 23874892 and 4 more
- SMYD3: ExTRI2 (1 up, 1 down); PMID 32291411
- SNAI1: ExTRI2, NTNU Curated (0 up, 3 down); PMID 17060462, 24998140
- SOX9: ExTRI2 (0 up, 2 down); PMID 24298056
- SPHK1: ExTRI2; PMID 25805832
- SPRY2 (sprouty RTK signaling antagonist 2): ExTRI2; PMID 22006925
- STAT1 (signal transducer and activator of transcription 1): ExTRI2; PMID 16878149
- STAT3: ExTRI2; PMID 23338840
- TBK1: ExTRI2 (0 up, 3 down); PMID 31810986, 32127406
- TCF3: ExTRI2; PMID 16510593
- TFRC: TRRUST; PMID 15985433
- TGFA: ExTRI2 (2 up, 5 down); PMID 15448019, 11171960, 16429647, 12944410, 19052740, 36831657, 18243508
- TGFBI: ExTRI2 (1 up, 2 down); PMID 35159281, 18359287
- TGM2: ExTRI2 (0 up, 2 down); PMID 11175344, 32260198
- TH: ExTRI2 (0 up, 4 down); PMID 12675925, 10514498, 11912140
- TNC: ExTRI2; PMID 37743610
- TNF: ExTRI2 (2 up, 6 down); PMID 11237528, 9443397, 17255293, 12640117, 16230378, 15448018, 35563616, 16107702 and 3 more
- TRIM24: ExTRI2; PMID 29507391
- TRPM3: ExTRI2; PMID 25517751
- TXK: ExTRI2; PMID 27834463
- USP29: ExTRI2; PMID 11739384
- USP33: ExTRI2; PMID 12056827, 11739384
- VEGFA: ExTRI2, TRRUST (26 up, 85 down); PMID 10804089, 7533661, 8625303, 10581162, 12539169, 12912922, 8855222, 9370235 and 114 more
- VEGFC: ExTRI2 (0 up, 3 down); PMID 11306510, 32943729
- VIM: ExTRI2; PMID 20068166
- WT1: ExTRI2 (0 up, 2 down); PMID 31142573, 25025131
- YAP1: ExTRI2 (0 up, 2 down); PMID 33823241, 35937460
- YWHAZ: ExTRI2 (1 up, 1 down); PMID 28666999
- ZEB1: ExTRI2; PMID 16510593
- ZEB2: ExTRI2, NTNU Curated (0 up, 3 down); PMID 17060462, 16510593

Targets with no sign in the literature, given a positive sign by the database's default rules (57):
- ACSL1 (acyl-CoA synthetase long chain family member 1): ExTRI2; PMID 36529627
- ACTA2 (actin alpha 2, smooth muscle): ExTRI2; PMID 30555555
- ADRB2 (adrenoceptor beta 2): ExTRI2; PMID 19584355
- BRD4 (bromodomain containing 4): ExTRI2; PMID 37443112
- CCL2 (C-C motif chemokine ligand 2): ExTRI2; PMID 27666332
- CENPX (centromere protein X): TRRUST; PMID 11278694
- CERKL (CERK like autophagy regulator): ExTRI2; PMID 26296657
- CLDN1 (claudin 1): ExTRI2; PMID 19073886
- COL4A2 (collagen type IV alpha 2 chain): TRRUST; PMID 17700531
- EHMT2 (euchromatic histone lysine methyltransferase 2): ExTRI2; PMID 29562667
- EIF4EBP1 (eukaryotic translation initiation factor 4E binding protein 1): ExTRI2; PMID 30581339
- FLCN (folliculin): ExTRI2; PMID 23922894
- FOXA2 (forkhead box A2): ExTRI2; PMID 38072043
- GGH (gamma-glutamyl hydrolase): ExTRI2; PMID 22265326
- GIPC2 (GIPC PDZ domain containing family member 2): ExTRI2; PMID 33947839
- GJA3 (gap junction protein alpha 3): ExTRI2; PMID 37904209
- GNG4 (G protein subunit gamma 4): ExTRI2; PMID 15824735
- HNRNPD (heterogeneous nuclear ribonucleoprotein D): ExTRI2; PMID 22086907
- HOOK1 (hook microtubule tethering protein 1): ExTRI2; PMID 37085921
- HSP90AA1 (heat shock protein 90 alpha family class A member 1): ExTRI2; PMID 27845047
- IL11 (interleukin 11): ExTRI2; PMID 23549086
- KRAS (KRas proto-oncogene, GTPase): ExTRI2; PMID 32591521
- KRT18 (keratin 18): ExTRI2; PMID 25844041
- L2HGDH (L-2-hydroxyglutarate dehydrogenase): ExTRI2; PMID 34494499
- MAPK14 (mitogen-activated protein kinase 14): ExTRI2; PMID 36765568
- MAPK7 (mitogen-activated protein kinase 7): ExTRI2; PMID 23730213
- MDH2 (malate dehydrogenase 2): ExTRI2; PMID 34494499
- MME (membrane metalloendopeptidase): ExTRI2; PMID 22806541
- MTOR (mechanistic target of rapamycin kinase): ExTRI2; PMID 30581339
- MXRA5 (matrix remodeling associated 5): ExTRI2; PMID 27599751
- MYBBP1A (MYB binding protein 1a): ExTRI2; PMID 22649785
- MYL2 (myosin light chain 2): ExTRI2; PMID 15824735
- NFE2L2 (NFE2 like bZIP transcription factor 2): ExTRI2; PMID 35260109
- NFKB2 (nuclear factor kappa B subunit 2): ExTRI2; PMID 35159281
- PDCD1LG2 (programmed cell death 1 ligand 2): ExTRI2; PMID 34563045
- PHF8 (PHD finger protein 8): ExTRI2; PMID 37531433
- POLR2A (RNA polymerase II subunit A): ExTRI2; PMID 22649785, 18285459
- POLR2G (RNA polymerase II subunit G): ExTRI2; PMID 22649785
- PRKAA1 (protein kinase AMP-activated catalytic subunit alpha 1): ExTRI2; PMID 30581339
- PRRT2 (proline rich transmembrane protein 2): ExTRI2; PMID 22649785
- RACK1 (receptor for activated C kinase 1): ExTRI2; PMID 20871634
- ROR2 (ROR family WNT receptor 2): ExTRI2; PMID 20185829
- SDHD (succinate dehydrogenase complex subunit D): ExTRI2; PMID 24977658
- SFMBT1 (Scm like with four mbt domains 1): ExTRI2; PMID 33777203, 32023483
- SMURF1 (SMAD specific E3 ubiquitin protein ligase 1): ExTRI2; PMID 27517496
- SOST (sclerostin): ExTRI2; PMID 30835038
- SPAG4 (sperm associated antigen 4): ExTRI2; PMID 23818324
- SPP1 (secreted phosphoprotein 1): ExTRI2; PMID 21547579, 20978319
- TARDBP (TAR DNA binding protein): ExTRI2; PMID 26751167
- TEK (TEK receptor tyrosine kinase): ExTRI2; PMID 12434420
- TGFBR1 (transforming growth factor beta receptor 1): ExTRI2; PMID 29662646
- TNFRSF11B (TNF receptor superfamily member 11b): ExTRI2; PMID 36204648
- TNFSF11 (TNF superfamily member 11): ExTRI2; PMID 36204648
- USP20 (ubiquitin specific peptidase 20): ExTRI2; PMID 12056827
- VEGFB (vascular endothelial growth factor B): ExTRI2; PMID 11306510
- ZBTB16 (zinc finger and BTB domain containing 16): ExTRI2; PMID 37626062
- ZNF433 (zinc finger protein 433): ExTRI2; PMID 34439859

Regulator: VHL (von Hippel-Lindau tumor suppressor)
